Klebsiella pneumoniae ablates SUMOylation via distinct pathways in epithelial cells or macrophages
Klebsiella pneumoniae Reduces SUMOylation To Limit Host Defense Responses. Joana Sá-Pessoa, et al. mBio. 2020 Sep-Oct;11(5):e01733-20. PMC7527722, F7

Klebsiella pneumoniae ablates SUMOylation via distinct pathways in epithelial cells or macrophages. Working model of K. pneumoniae strategies to decrease SUMOylation in epithelial cells and macrophages. In epithelial cells, Kp52145 activates the signaling pathway EGFR-PI3K-AKT-ERK-GSK3β to increase the COP9 signalosome component CSN5, which inhibits NEDDylation of Cullin-1 and prevents proteasomal degradation of SENP2. SENP2 then accumulates in the cytosol, preventing SUMOylation. In macrophages, Kp52145 via TLR4-TRAM-TRIF induces the production of type I interferon, which signals through IFNAR1. Type I interferon stimulates transcription of the miRNA let-7, which prevents SUMOylation. Both strategies lead to increased intracellular survival and subversion of host responses.

Text mining of the figure suggests these Homo sapiens genes: EGFR, TLR4, SENP2, GSK3B, NEDD8
